Reaction: 2 D-glucose = Laminaribiose + H2O
Not balanced or not checked.
Compounds:
- D-glucose (MNXM1364061; chebi:4167), C6H12O6, charge 0, SMILES OC[C@H]1OC(O)[C@H](O)[C@@H](O)[C@@H]1O
- Laminaribiose (MNXM732732; biggM:lmn2)
- H2O (WATER; mnx:WATER), H2O, charge 0, SMILES [H]O[H]

The same reaction in each source database:
- BiGG: 2 D-Glucose = H2O H2O + Laminaribiose

Names: Laminaribiase

Source identifiers: BiGG LMN2
MetaNetX MNXR101098
